Kinetic measurements of one enzymatic reaction
Arabidopsis thaliana: cinnamoyl-CoA reductase (EC 1.2.1.44).
  - reverse direction; rate law Noncompetitive inhibition; recombinant; pH 6.25, 30 °C; concentration(Feruloyl-N-acetylcysteamine ethoxy phosphine oxide) 0 to 5e-05 M, Ki(Feruloyl-N-acetylcysteamine ethoxy phosphine oxide) 0.00011 ± 1.5e-05 M, concentration(NADPH) 0.0001 M, Ki(Feruloyl-N-acetylcysteamine ethoxy phosphine oxide) 5.7e-05 ± 4e-06 M, concentration(unknown compound) 0.008 mg/ml, concentration(Sinapoyl-CoA) 5e-07 to 1e-05 M
  - reverse direction; rate law Michaelis-Menten; recombinant; pH 6.5, 30 °C; concentration(unknown compound) 0.00016 M, Km(Sinapoyl-CoA) 1.19e-05 ± 4.1e-06 M, kcat 1.1 s^-1, kcat/Km(Sinapoyl-CoA) 9.147e+04 M^-1 s^-1, Vmax 2.91e-05 ± 4.6e-06 katal g^-1, concentration(NADPH) 0.0016 mg/ml, concentration(Sinapoyl-CoA) 2e-06 to 8e-05 M
Arabidopsis thaliana: cinnamoyl-CoA reductase (EC 1.2.1.44), CCR1 (Q9S9N9). Source: Two cinnamoyl-CoA reductase (CCR) genes from Arabidopsis thaliana are differentially expressed during development and in response to infection with pathogenic bacteria (PMID 11430991).
  - reverse direction; recombinant; pH 6.25, 30 °C; kcat 0.06117 s^-1, kcat/Km(Sinapoyl-CoA) 9667 M^-1 s^-1, concentration(NADPH) 0.0001 M, Km(Sinapoyl-CoA) 6.32e-06 M
Arabidopsis thaliana: cinnamoyl-CoA reductase (EC 1.2.1.44), CCR1 (Q9S9N9). Source: Kinetic and inhibition studies of cinnamoyl-CoA reductase 1 from Arabidopsis thaliana (PMID 16122934).
  - reverse direction; rate law Michaelis-Menten; recombinant; pH 6.25, 30 °C; kcat 0.02783 ± 0.0035 s^-1, Km(Sinapoyl-CoA) 5.5e-07 ± 6e-08 M, Vmax 6e-09 ± 4.667e-10 mol/s, concentration(unknown compound) 0.008 mg/ml, concentration(NADPH) 0.0001 M, kcat/Km(Sinapoyl-CoA) 5.05e+04 ± 1.217e+04 M^-1 s^-1, concentration(Sinapoyl-CoA) 5e-07 to 5e-06 M
  - reverse direction; rate law Michaelis-Menten; recombinant; pH 6.25, 30 °C; concentration(unknown compound) 0.008 mg/ml, concentration(NADPH) 0.0001 M, concentration(Sinapoyl-CoA) 5e-07 to 5e-06 M, Km(Sinapoyl-CoA) 1.2e-06 ± 9e-08 M
  - reverse direction; inhibited by 3,4-Dimethoxycinnamoyl-N-acetylcysteamine ethoxy phosphine oxide; rate law Uncompetitive inhibition; recombinant; pH 6.25, 30 °C; concentration(Sinapoyl-CoA) 5e-07 to 1e-05 M, concentration(3,4-Dimethoxycinnamoyl-N-acetylcysteamine ethoxy phosphine oxide) 0 to 5e-05 M, concentration(unknown compound) 0.008 mg/ml, concentration(NADPH) 0.0001 M, Ki(3,4-Dimethoxycinnamoyl-N-acetylcysteamine ethoxy phosphine oxide) 0.000156 ± 2.7e-05 M
  - reverse direction; inhibited by 4-Methoxycinnamoyl-N-acetylcysteamine ethoxy phosphine oxide; rate law Noncompetitive inhibition; recombinant; pH 6.25, 30 °C; concentration(NADPH) 0.0001 M, concentration(Sinapoyl-CoA) 5e-07 to 1e-05 M, Ki(4-Methoxycinnamoyl-N-acetylcysteamine ethoxy phosphine oxide) 0.000446 ± 4.2e-05 M, Ki(4-Methoxycinnamoyl-N-acetylcysteamine ethoxy phosphine oxide) 6.8e-05 ± 7e-06 M, concentration(4-Methoxycinnamoyl-N-acetylcysteamine ethoxy phosphine oxide) 0 to 5e-05 M, concentration(unknown compound) 0.008 mg/ml
  - reverse direction; inhibited by 4-Coumaroyl-N-acetylcysteamine ethoxy phosphine oxide; rate law Uncompetitive inhibition; recombinant; pH 6.25, 30 °C; Ki(4-Coumaroyl-N-acetylcysteamine ethoxy phosphine oxide) 0.000212 ± 4e-05 M, concentration(Sinapoyl-CoA) 5e-07 to 1e-05 M, concentration(unknown compound) 0.008 mg/ml, concentration(4-Coumaroyl-N-acetylcysteamine ethoxy phosphine oxide) 0 to 5e-05 M, concentration(NADPH) 0.0001 M
  - reverse direction; inhibited by Sinapoyl-N-acetylcysteamine ethoxy phosphine oxide; rate law Noncompetitive inhibition; recombinant; pH 6.25, 30 °C; concentration(Sinapoyl-CoA) 5e-07 to 1e-05 M, Ki(Sinapoyl-N-acetylcysteamine ethoxy phosphine oxide) 0.000502 ± 7.8e-05 M, concentration(NADPH) 0.0001 M, concentration(Sinapoyl-N-acetylcysteamine ethoxy phosphine oxide) 0 to 5e-05 M, Ki(Sinapoyl-N-acetylcysteamine ethoxy phosphine oxide) 7.1e-06 ± 6e-07 M, concentration(unknown compound) 0.008 mg/ml
Arabidopsis thaliana: cinnamoyl-CoA reductase (EC 1.2.1.44), CCR2 (Q9SAH9). Source: Two cinnamoyl-CoA reductase (CCR) genes from Arabidopsis thaliana are differentially expressed during development and in response to infection with pathogenic bacteria (PMID 11430991).
  - reverse direction; recombinant; pH 6.25, 30 °C; kcat 0.05833 s^-1, Km(Sinapoyl-CoA) 3.07e-05 M, kcat/Km(Sinapoyl-CoA) 1833 M^-1 s^-1, concentration(NADPH) 0.0001 M

Reaction: NADP+ + Coenzyme A + Sinapoyl aldehyde <-> H+ + NADPH + Sinapoyl-CoA (SABIO-RK)